Viridiplantae: enzymatic reactions outside pathways, EC 1.1 (part 1 of 2)

Source: PlantCyc

Reactions (part 1 of 2):
- 3β-hydroxy-4β-methyl-5α-cholest-7-ene-4α-carboxylate + NAD(P)+ => NAD(P)H + CO2 + 4α-methyl-5α-cholest-7-en-3-one (EC 1.1.1.170; 1.1.1.170-RXN)
   enzyme: sterol-4-alpha-carboxylate 3-dehydrogenase (decarboxylating) [Arabidopsis thaliana], encoded by AT3BETAHSD/D2 (AT2G26260); evidence: PMID 16835224. Note: The bifunctional Arabidopsis protein encoded by gene 3β-HSD/D2 was shown to complement the yeast strain erg26 deficient in Erg26p which requires ergosterol or cholesterol supplementation for viability. Note: the last seven terminal amino acids of the cloned sequence were replaced with the KKID sequence for efficient targeting of the recombinant protein to the Saccharomyces ER. The activity of the enzyme was also assessed by partial purification of the recombinant protein in the form of microsomal preparations. NAD+ was used a cofactor. A variety of substrates were assayed. It was determined that the enzyme could catalyze both the dehydrogenation and decarboxylation of a number of 3β-hydroxy-4-carboxysterols leading to the formation of their corresponding 3-oxo-C4-decarboxylated products. In addition, it was assessed that the 3-α-configuration was dehydrogenated although with a 50-fold lower activity than its 3β epimer.
   enzyme: sterol-4-alpha-carboxylate 3-dehydrogenase (decarboxylating) [Arabidopsis thaliana], encoded by AT3BETAHSD/D1 (AT1G47290); evidence: PMID 16835224. Note: The bifunctional Arabidopsis protein encoded by gene 3β-HSD/D1 was shown to complement the yeast strain erg26 deficient in Erg26p which requires ergosterol or cholesterol supplementation for viability. Note: the last seven terminal amino acids of the cloned sequence were replaced with the KKID sequence for efficient targeting of the recombinant protein to the Saccharomyces ER. The activity of the enzyme was also assessed by partial purification of the recombinant protein in the form of microsomal preparations. NAD+ was used a cofactor. A variety of substrates were assayed. It was determined that the enzyme could catalyze both the dehydrogenation and decarboxylation of a number of 3β-hydroxy-4-carboxysterols leading to the formation of their corresponding 3-oxo-C4-decarboxylated products. In addition, it was assessed that the 3-α-configuration was dehydrogenated although with a 50-fold lower activity than its 3β epimer.
- galactitol + NADP+ <=> D-galactopyranose + NADPH + H+ (EC 1.1.1.21; RXN-12078)
   enzyme: galactose reductase [Arabidopsis thaliana], encoded by AKR4C9 (AT2G37770); located in chloroplast; evidence: PMID 19616008, 21169366. Note: ChlAKR / AKR4C9 is an NADPH-dependent aldo-keto reductase that can act on a wide range of substrates in vitro, including sugars, steroids, and aromatic and aliphatic aldehydes. The enzyme could act both to reduce and oxidize compounds. For example, it reduced several carbonyls (C3, C17. C20) and oxidized hydroxyl group (C17) on ketosteroids. When tested against saturated and unsaturated aldehydes and ketones in a separate study, it only showed activity with aldehydes. Some representative reactions catalyzed by this enzyme in vitro are shown, but, many other substrates have not been depicted. GFP-tagged AKR localizes to the chloroplast where where this enzyme likely helps to maintain the photosynthetic process by detoxifying reactive carbonyls formed during lipid peroxidation. It may cooperate with other enzymes in that organelle, including AOR and the ChlADRs, such as AT1G54870, which share some over-lapping substrates. In general, AKR might have higher efficiency for reducing the aldehyde group of most substrates compared to the ChlADRs. Interestingly, in vitro this protein is also able to reduce methylglyoxal, an α-dicarbonyl compound that may be produced during glycolysis, fatty acid metabolism, and protein metabolism. Transcript levels for this enzyme rise in response to a number of stresses, including osmotic and oxidative stress. To date, the precise enzymatic reaction, or suite of reactions, catalyzed by AKR4C9 in planta have not been determined, but, there is evidence that this enzyme plays a detoxifying role in periods of stress.
- a sphinganine + NAD+ <=> H+ + NADH + 3-dehydrosphinganine (EC 1.1.1; RXN-12641)
   enzyme: 3-ketodihydrosphinganine reductase [Arabidopsis thaliana], encoded by TSC10B (AT5G19200); located in endoplasmic reticulum membrane; evidence: PMID 21421810. Note: TSC10B is a 3-ketodihydrosphinganine (KDS) reductase based on genetic complementation of a yeast mutant and direct enzymatic assays using recombinant TSC10B expressed in yeast. GFP-tagged TSC10B localizes in the ER membrane, and, like its yeast ortholog, this Arabidopsis protein appears to have its C-terminus on the cytoplasmic face of the ER, (although this has not been conclusively demonstrated through experimental means). Unlike Tsc10p from yeast, this Arabidopsis protein appears to have its N-terminus on the lumenal face of the ER. There are also some interesting differences in the specificities of the enzymes from the two species. While the yeast Tsc10p enzyme only acts with NADPH, the TSC10A and TSC10B orthologs can also use NADH, albeit with less activity. All three enzymes, including TSC10B seem to be relatively promiscuous and can catalyze the reduction of sphinganines with chain lengths varying from 12 to 20 carbons. And, of the two related genes in Arabidopsis, TSC10A has a unique ability to produce not only the biologically relevant D-erythro form of dihydrosphingosine (DHS), but also the L-threo form that appears to have anti-cancer properties [PMID 17613006, 21421810]. Mutant plants with a disrupted TSC10B gene have altered ionomes and show changes in the levels of Li, K, Rb, B, Ca, Fe, Cd, and Mo in their leaves. TSC10A appears to be responsible for the majority of the KDS reductase activity in Arabidopsis since tsc10a-2 mutants have lost most of this activity, despite the presence of a wild type copy of the TSC10B gene. However, TSC10B likely also contributes to total KDS reductase activity in vivo based on the observation that tsc10a tsc10b double mutants are not viable. Interestingly, in tsc10b-2 mutants, the levels of 3-KDS reductase activity are higher than in wild type plants, but this likely results from the increased level of TSC10A transcripts in these plants.
   enzyme: 3-ketodihydrosphinganine (C18) reductase [Arabidopsis thaliana], encoded by TSC10A (AT3G06060); located in endoplasmic reticulum membrane; evidence: PMID 21421810. Note: TSC10A is a 3-ketodihydrosphinganine (KDS) reductase based on genetic complementation of a yeast mutant and direct enzymatic assays using recombinant TSC10A expressed in yeast. A functional GFP-tagged TSC10A fusion protein localizes in the ER membrane, and, like its yeast ortholog, this Arabidopsis protein appears to have its C-terminus on the cytoplasmic face of the ER, however, unlike Tsc10p from yeast, this Arabidopsis protein appears to have its N-terminus on the lumenal face of the ER. There are also some interesting differences in the specificities of the enzymes from the two species. While the yeast Tsc10p enzyme only acts with NADPH, the TSC10A and TSC10B orthologs can also use NADH, albeit with less activity. All three enzymes, including TSC10A seem to be relatively promiscuous and can catalyze the reduction of sphinganines with chain lengths varying from 12 to 20 carbons. But, of the two related genes in Arabidopsis, TSC10A has a unique ability to produce not only the biologically relevant D-erythro form of dihydrosphingosine (DHS), but also the L-threo form that appears to have anti-cancer properties [PMID 17613006, 21421810]. Mutant plants with a disrupted TSC10A gene have altered ionomes, with increased levels of Na, K, and Rb and decreased levels of Ca, Mg, Fe, and Mo in their leaves. tsc10a-2 mutants also have higher levels of ceramides and hydroxyceramides than wild type plants but their levels of glucosylceramides are reduced. These mutants also have an altered suberin composition and deposition pattern in their roots, possibly as a result of lipid raft perturbations caused by the alterations in sphingolipid metabolism [PMID 21421810, 12949535]. TSC10A appears to be responsible for the majority of the KDS reductase activity in Arabidopsis since tsc10a-2 mutants have lost most of this activity, despite the presence of a wild type copy of the TSC10B gene. However, TSC10B likely also contributes to total KDS reductase activity in vivo based on the observation that tsc10a tsc10b double mutants are not viable.
- 3-dehydrosphinganine + NADPH + H+ => L-threo-sphinganine + NADP+ (EC 1.1.1.102; RXN-12645)
   enzyme: 3-ketodihydrosphinganine (C18) reductase [Arabidopsis thaliana], encoded by TSC10A (AT3G06060); located in endoplasmic reticulum membrane; evidence: PMID 21421810. Note: TSC10A is a 3-ketodihydrosphinganine (KDS) reductase based on genetic complementation of a yeast mutant and direct enzymatic assays using recombinant TSC10A expressed in yeast. A functional GFP-tagged TSC10A fusion protein localizes in the ER membrane, and, like its yeast ortholog, this Arabidopsis protein appears to have its C-terminus on the cytoplasmic face of the ER, however, unlike Tsc10p from yeast, this Arabidopsis protein appears to have its N-terminus on the lumenal face of the ER. There are also some interesting differences in the specificities of the enzymes from the two species. While the yeast Tsc10p enzyme only acts with NADPH, the TSC10A and TSC10B orthologs can also use NADH, albeit with less activity. All three enzymes, including TSC10A seem to be relatively promiscuous and can catalyze the reduction of sphinganines with chain lengths varying from 12 to 20 carbons. But, of the two related genes in Arabidopsis, TSC10A has a unique ability to produce not only the biologically relevant D-erythro form of dihydrosphingosine (DHS), but also the L-threo form that appears to have anti-cancer properties [PMID 17613006, 21421810]. Mutant plants with a disrupted TSC10A gene have altered ionomes, with increased levels of Na, K, and Rb and decreased levels of Ca, Mg, Fe, and Mo in their leaves. tsc10a-2 mutants also have higher levels of ceramides and hydroxyceramides than wild type plants but their levels of glucosylceramides are reduced. These mutants also have an altered suberin composition and deposition pattern in their roots, possibly as a result of lipid raft perturbations caused by the alterations in sphingolipid metabolism [PMID 21421810, 12949535]. TSC10A appears to be responsible for the majority of the KDS reductase activity in Arabidopsis since tsc10a-2 mutants have lost most of this activity, despite the presence of a wild type copy of the TSC10B gene. However, TSC10B likely also contributes to total KDS reductase activity in vivo based on the observation that tsc10a tsc10b double mutants are not viable.
- a polyhydroxylated tetraketide α-pyrone + NADP+ <=> a hydroxylated tetraketide α-pyrone + NADPH + H+ (EC 1.1.1; RXN-12182)
   enzyme: tetraketide α-pyrone reductase [Arabidopsis thaliana], encoded by TKPR2 (AT1G68540), TKPR1 (AT4G35420)
- choline + NADP+ <=> betaine aldehyde + NADPH + H+ (EC 1.1.1; RXN-12582)
   enzyme: choline monooxygenase [Hordeum vulgare], encoded by CMO; evidence: PMID 21769646. Note: A cDNA clone was isolated from Hordeum vulgare seedlings. The youngest leaves of seedlings were treated to abiotic stress and used for RNA extraction. The cDNA encoded a gene that shared identity with choline monooxygenases (CMO) of higher plants. Subcellular fractionation showed that the barley CMO was localized to peroxisomes. The expression analysis indicated more abundance in leaves, unlike betaine aldehyde dehydrogenase which was more abundant in awns and florets. Choline oxidation in GB synthesis is mediated by a peroxisomal NADPH-dependent choline monooxygenase in barley.
- a ubiquinone + (R)-lactate [in] => a ubiquinol + pyruvate [in] (EC 1.1.5.12; DLACTDEHYDROGFAD-RXN)
   enzyme: D-lactate dehydrogenase [Arabidopsis thaliana], encoded by GDH (AT5G06580); evidence: PMID 14966218, 19586914. Note: Biochemical characterization of the recombinant protein showed that At5g06580 encodes a D-lactate dehydrogenase (AtD-LDH). The recombinant protein is a homodimer with one FAD per monomer. Although AtD-LDH catalyzed the oxidation of D-lactate preferentially, it can also use L-lactate D-2-hydroxybutyrate, glycerate, and glycolate as substrates.
- GDP-4-dehydro-α-D-rhamnose + NADPH + H+ => GDP-β-L-fucose + NADP+ (EC 1.1.1.271; 1.1.1.271-RXN)
   enzyme: GDP-4-keto-6-deoxymannose-3,5-epimerase-4-reductase [Arabidopsis thaliana], encoded by GER1 (AT1G73250); evidence: PMID 10758496, 12881408. Note: The Arabidopsis thaliana GER1 gene encoding GDP-4-keto-6-deoxymannose-3,5-epimerase-4-reductase was expressed in E.coli. Purified extracts of the overexpressed protein, incubated in the presence of GDP-4-keto-6-deoxy-D-mannose (resulting from the activity of purified GDP-mannose 4,6-dehydratase (MUR1) on GDP-mannose), were shown to produce GDP-L-fucose. GDP-D-fucose was not detected. The enzyme was shown to require NADPH for proper activity. The boiled protein did not exhibit any detectable activity. Another study showed that GER1 interacts with MUR1.
- cinnamyl alcohol + NADP+ <=> cinnamaldehyde + NADPH + H+ (EC 1.1.1.195; CINNAMYL-ALCOHOL-DEHYDROGENASE-RXN)
   enzyme: cinnamyl-alcohol dehydrogenase [Arabidopsis thaliana], encoded by AT4G37990; evidence: PMID 11038530. Note: The Arabidopsis enzyme (encoded by ELI3-2, At4G37990) was expressed in E. coli. The recombinant enzyme was assayed in vitro. The best substrate was 2-methoxybenzaldehyde, followed by 3-methoxybenzaldehyde, salicylaldehyde, and benzaldehyde. Low but measurable activity was detected for cinnamaldehyde, 4-coumaraldehyde, coniferaldehyde, and sinapaldehyde. Despite of sequence similarity with mannitol dehydrogenase, the Arabidopsis enzyme had no activity towards mannitol. The enzyme had an absolute requirement for NADPH as cofactor; NADH could not substitute for NADPH.
- a 3β-hydroxy-4α-carboxysteroid + NAD+ => a 3-oxosteroid + NADH + CO2 (EC 1.1.1.418; RXN-20374)
   enzyme: 3β-hydroxysteroid dehydrogenase/C4-decarboxylase [Arabidopsis thaliana], encoded by AT3BETAHSD/D2 (AT2G26260); evidence: PMID 16835224. Note: The bifunctional Arabidopsis protein encoded by gene 3β-HSD/D2 was shown to complement the yeast strain erg26 deficient in Erg26p which requires ergosterol or cholesterol supplementation for viability. Note: the last seven terminal amino acids of the cloned sequence were replaced with the KKID sequence for efficient targeting of the recombinant protein to the Saccharomyces ER. The activity of the enzyme was also assessed by partial purification of the recombinant protein in the form of microsomal preparations. NAD+ was used a cofactor. A variety of substrates were assayed. It was determined that the enzyme could catalyze both the dehydrogenation and decarboxylation of a number of 3β-hydroxy-4-carboxysterols leading to the formation of their corresponding 3-oxo-C4-decarboxylated products. In addition, it was assessed that the 3-α-configuration was dehydrogenated although with a 50-fold lower activity than its 3β epimer.
   enzyme: 3β-hydroxysteroid dehydrogenase/C4-decarboxylase [Arabidopsis thaliana], encoded by AT3BETAHSD/D1 (AT1G47290); evidence: PMID 16835224. Note: The bifunctional Arabidopsis protein encoded by gene 3β-HSD/D1 was shown to complement the yeast strain erg26 deficient in Erg26p which requires ergosterol or cholesterol supplementation for viability. Note: the last seven terminal amino acids of the cloned sequence were replaced with the KKID sequence for efficient targeting of the recombinant protein to the Saccharomyces ER. The activity of the enzyme was also assessed by partial purification of the recombinant protein in the form of microsomal preparations. NAD+ was used a cofactor. A variety of substrates were assayed. It was determined that the enzyme could catalyze both the dehydrogenation and decarboxylation of a number of 3β-hydroxy-4-carboxysterols leading to the formation of their corresponding 3-oxo-C4-decarboxylated products. In addition, it was assessed that the 3-α-configuration was dehydrogenated although with a 50-fold lower activity than its 3β epimer.
- 3-[(5'-methylsulfanyl)pentyl]malate + NAD+ => 8-(methylsulfanyl)-2-oxooctanoate + CO2 + NADH (EC 1.1.1.85; RXNQT-4171)
   enzyme: methylthioalkylmalate dehydrogenase [Arabidopsis thaliana], encoded by AtIMD1 (AT5G14200); evidence: PMID 15849421. Note: The Arabidopsis genome has three isopropylmalate dehydrogenase genes. All three were shown to functionally complement a yeast leu2 mutant, suggesting they are functional isopropylmalate dehydrogenase genes. All three protein sequences have a plastid target signal. The three genes have overlapping yet distinct expression patterns. AtIMD1 (AT5G14200) is highly expressed in roots and cauline leaves, AtIMD2 (At1G80560) is modestly expressed in roots, cauline leaves and flowers, whereas AtIMD3 (At1G31180) is highly expressed in flowers.
- dioxygen + an (S)-2-hydroxycarboxylate => hydrogen peroxide + a 2-oxo carboxylate (EC 1.1.3.15; S-2-HYDROXY-ACID-OXIDASE-RXN)
   enzyme: glycolate oxidase [Arabidopsis thaliana], encoded by GDH (AT5G06580); evidence: PMID 14966218, 19586914. Note: Biochemical characterization of the recombinant protein showed that At5g06580 encodes a D-lactate dehydrogenase (AtD-LDH). The recombinant protein is a homodimer with one FAD per monomer. Although AtD-LDH catalyzed the oxidation of D-lactate preferentially, it can also use L-lactate D-2-hydroxybutyrate, glycerate, and glycolate as substrates.
- cortisol + NADP+ <=> cortisone + NADPH + H+ (EC 1.1.1.146; RXN-12085)
   enzyme: cortisol dehydrogenase [Arabidopsis thaliana], encoded by AT5G50600; evidence: PMID 17074428, 17616511. Note: HSD1 is a member of the short-chain dehydrogenase / reductase family of enzymes that associates with seed oil bodies in Arabidopsis thaliana [PMID 17074428, 19542545, 17616511]. Several different assays have revealed the multifunctional nature of this protein. An in vitro assay using purified recombinant GST:(Δ1-33)HSD1 (lacking an N-terminal hydrophobic extension) demonstrated the ability of this enzyme to convert estradiol-17β to estrone, indicative of 17β-hydroxysteroid dehydrogenase activity. This activity was confirmed using an oil body fraction generated from Arabidopsis seeds. In addition, this fraction showed 11β-hydroxysteroid dehydrogenase activity through the action of the putative HSD1 on cortisol and corticosterone. The enzyme prep from the oil bodies also showed 17β-hydroxysteroid ketoreductase activity through its ability to reduce estrone. The enzyme was not active against cholesterol or 3-β-hydroxyandrost-5-en-17-one In general, HSD1 appeared to prefer NADPH as a cofactor. To date, the biologically relevant substrates and products for this enzyme have not been found. However, overexpression of this enzyme can lead to increased plant growth and altered brassinosteroid and abscisic acid responses. Transcript levels for this enzyme rise in response to brassinolide.
